Organism: Homo sapiens

Regulation collected from pathway and interaction resources:
1. Signalling regulators without a cited paper, each activates [this complex]: ILK+PTK2+PXN [KEGG-MEDICUS]

Intercellular roles and location: intracellular, plasma membrane

Target: ACTN1+TLN2+VCL
Identifier: complex of P12814_P18206_Q9Y4G6